Changes in major metabolic pathways of maize roots and leaves under exogenous GSH and cadmium stress conditions
Metabolome Analysis Revealed the Mechanism of Exogenous Glutathione to Alleviate Cadmium Stress in Maize (Zea mays L.) Seedlings. Runfeng Wang, et al. Plants (Basel). 2021 Jan;10(1):105. PMC7825527, F3

Changes in major metabolic pathways of maize roots and leaves under exogenous GSH and cadmium stress conditions. The solid arrows represent direct metabolic pathway connections, and the dashed arrows indicate that these metabolites are involved in the metabolic pathway. The changes in the metabolites in maize roots and leaves under exogenous GSH and cadmium stress conditions are shown in the heatmap, and their order within the heatmap is CdL, CdR, GSHL, and GSHR. CdL, Cd treatment vs. control in leaves; CdR, Cd treatment vs. control in roots; GSHL, exogenous GSH and Cd treatment vs. Cd treatment in leaves; and GSHR, exogenous GSH and Cd treatment vs. Cd treatment in roots. Cd treatment (5 μM CdCl2), exogenous GSH (30 μM GSH).
